MNXR130487: reaction in the MetaNetX namespace

Reaction: 2 STAT1_activated (MNXM162998) = ((STAT1_activated)(STAT1_activated)) (MNXM163007)
Not balanced or not checked.

The same reaction in each source database:
- SABIO-RK 11409: 2 STAT1_activated = ((STAT1_activated)(STAT1_activated))
